Glycan: (Gal)4 (GlcNAc)6 (Man)3 (Neu5Ac)4
KEGG glycan G03743

[Properties]
- Mass: 3537.2
- Composition: (Gal)4 (GlcNAc)6 (Man)3 (Neu5Ac)4

[Cross-references]
- CCSD
- GlyTouCan: G09349XQ
- JCGGDB: JCGG-STR010417
